Reaction: (11Z,14Z,17Z)-eicosatrienoate (MNXM1108488) + a reduced two electron carrier (MNXM36) + O2 (MNXM735438) = all-cis-8,11,14,17-icosatetraenoic acid (MNXM8573) + Acceptor (MNXM8975) + 2 H2O (WATER)
Not balanced or not checked.
Compounds:
- (11Z,14Z,17Z)-eicosatrienoate (MNXM1108488; chebi:77223), C20H33O2, charge -1, SMILES CC/C=C\C/C=C\C/C=C\CCCCCCCCCC(=O)[O-]
- a reduced two electron carrier (MNXM36; metacycM:Donor-H2), H4*, charge 0, SMILES [H][*]([H])([H])[H]
- O2 (MNXM735438; chebi:15379), O2, charge 0, SMILES O=O
- all-cis-8,11,14,17-icosatetraenoic acid (MNXM8573; chebi:71488), C20H32O2, charge 0, SMILES CC/C=C\C/C=C\C/C=C\C/C=C\CCCCCCC(=O)O
- Acceptor (MNXM8975; keggC:C00028)
- H2O (WATER; mnx:WATER), H2O, charge 0, SMILES [H]O[H]

The same reaction in each source database:
- ModelSEED: O2 + ETA + Donor-H2 = 2 H2O + Acceptor + eicosatetraenoate

Names: RXN-12794.c

Source identifiers: ModelSEED rxn23187
MetaNetX MNXR176502
